Category: Psychophysiological Insomnia
Organism: Homo sapiens
Source: DisGeNet, disease

Members (4):
ADORA2A, GABRB3, LMX1B, MEIS1